Complex: Importin complex, KPNA4 variant
Organism: Mus musculus
Complex Portal accession: CPX-1061
Also called: Karyopherin complex; IMA3-IMB1 complex; Importin complex alpha3-beta1
Assembly: Heterodimer

A nuclear import complex that functions as a nuclear import receptor for proteins containing a nuclear localisation signal (NLS). Subunit Kpna4 specifically and directly binds to substrates containing either a simple or bipartite NLS motif. Docking of the importin/substrate complex to the nuclear pore complex (NPC) is mediated by Kpnb1. Kpnb1 binds to nucleoporin FxFG repeats and the complex is subsequently translocated through the pore by an energy requiring, Ran-dependent mechanism. At the nucleoplasmic side of the NPC, Ran-GTP (P62827) binds to Kpnb1, the three components separate and Kpna4 and Kpnb1 are re-exported from the nucleus to the cytoplasm where GTP is hydrolysed. The directionality of nuclear import is thought to be conferred by an asymmetric distribution of the GTP- and GDP-bound forms of Ran between the cytoplasm and nucleus.

Properties: The N-terminal importin-beta-binding (IBB) domain of the alpha chain also contains the nuclear targeting signal. The beta chain interacts with Ran via its N-terminal HEAT domains and with the IBB domain of the alpha chain via its C-terminus. It probably binds the nuclear pore complex via several of its HEAT domains.

Gene Ontology: nuclear import signal receptor activity (GO:0061608); NLS-dependent protein nuclear import complex (GO:0042564); cytosol (GO:0005829); nucleoplasm (GO:0005654); protein import into nucleus (GO:0006606)

Components:
Kpna4 (Importin subunit alpha-3, UniProt O35343), 1 copy
Kpnb1 (Importin subunit beta-1, UniProt P70168), 1 copy

Evidence: biological system reconstruction evidence based on orthology evidence used in manual assertion (ECO:0005544)
References: PMID 26173234, PMID 20818336